Organism: Clostridium perfringens (strain ATCC 13124 / DSM 756 / JCM 1290 / NCIMB 6125 / NCTC 8237 / Type A)

Sub-pathway: UDP from UMP (UMPK route)
Step 1 of 1: Uridylate kinase, gene pyrH (CPF_1952), UniProt Q0TPQ5, EC 2.7.4.22
  UMP + ATP = UDP + ADP [RHEA:24400]
  Regulation: Allosterically activated by GTP. Inhibited by UTP.
  Location: Cytoplasm
  Function: Catalyzes the reversible phosphorylation of UMP to UDP.
  Evidence for the pathway: by sequence model

Sub-pathway: CTP from UDP
Step 2 of 2: CTP synthase, gene pyrG (CPF_2472), UniProt Q0TNA4, EC 6.3.4.2
  UTP + L-glutamine + ATP + H2O = CTP + L-glutamate + ADP + phosphate + 2 H(+) [RHEA:26426]
  L-glutamine + H2O = L-glutamate + NH4(+) [RHEA:15889]
  UTP + NH4(+) + ATP = CTP + ADP + phosphate + 2 H(+) [RHEA:16597]
  Regulation: Allosterically activated by GTP, when glutamine is the substrate; GTP has no effect on the reaction when ammonia is the substrate. The allosteric effector GTP functions by stabilizing the protein conformation that binds the tetrahedral intermediate(s) formed during glutamine hydrolysis. Inhibited by the product CTP, via allosteric rather than competitive inhibition.
  Evidence for the pathway: by sequence model

Pathway: CTP biosynthesis via de novo pathway (pyrimidine metabolism) in Clostridium perfringens (strain ATCC 13124 / DSM 756 / JCM 1290 / NCIMB 6125 / NCTC 8237 / Type A).
